Compound: 2-Hydroxy-3-oxoadipate
KEGG compound C03217
Also called: 2-Hydroxy-3-oxoadipic acid

Properties:
Formula: C6H8O6
Exact mass: 176.0321
Mol weight: 176.12

Reactions:
2-Hydroxy-3-oxoadipate + CO2 <=> 2-Oxoglutarate + Glyoxylate (R00474, EC 2.2.1.5)

Pathways:
Glyoxylate and dicarboxylate metabolism (map00630)

Classification:
Lipids > FA  Fatty acyls > FA01 Fatty Acids and Conjugates > FA0105 Hydroxy fatty acids

Cross-references:
PubChem: 6090
ChEBI: 16278
LIPIDMAPS: LMFA01050479
J-GLOBAL: J2.369.068C
